bruceine D
Homo sapiens, Comparative Toxicogenomics Database, MeSH C030412

Bruceine D results in decreased expression of protein:
- CTNNB1, CTNNBIP1, CYCS, HIF1A, LDHA, SLC2A1, SLC2A3 (PMID 34900531)

Bruceine D binds to protein:
- CTNNBIP1 (PMID 34900531)

Interactions in context:
- benzyloxycarbonylleucyl-leucyl-leucine aldehyde affects the reaction [bruceine D affects the reaction [Oxygen deficiency affects the expression of CTNNB1 protein]] (PMID 34900531)
- bruceine D affects the reaction [Oxygen deficiency affects the expression of CTNNB1 protein] (PMID 34900531)
- bruceine D inhibits the reaction [CTNNB1 protein binds to CTNNBIP1 protein] (PMID 34900531)
- CTNNBIP1 protein affects the reaction [bruceine D affects the reaction [Oxygen deficiency affects the expression of HK2 protein]] (PMID 34900531)
- CTNNBIP1 protein affects the reaction [bruceine D affects the reaction [Oxygen deficiency affects the expression of LDHA protein]] (PMID 34900531)
- CTNNBIP1 protein affects the reaction [bruceine D affects the reaction [Oxygen deficiency affects the expression of PKM protein]] (PMID 34900531)
- CTNNBIP1 protein affects the reaction [bruceine D affects the reaction [Oxygen deficiency affects the expression of SLC16A3 protein]] (PMID 34900531)
- CTNNBIP1 protein affects the reaction [bruceine D affects the reaction [Oxygen deficiency affects the expression of SLC2A1 protein]] (PMID 34900531)
- CTNNBIP1 protein affects the reaction [bruceine D affects the reaction [Oxygen deficiency affects the expression of SLC2A3 protein]] (PMID 34900531)
- CTNNBIP1 protein affects the reaction [bruceine D inhibits the reaction [Oxygen deficiency results in increased expression of HIF1A protein]] (PMID 34900531)
- bruceine D affects the reaction [Oxygen deficiency affects the expression of CYCS protein] (PMID 34900531)
- bruceine D inhibits the reaction [benzyloxycarbonylleucyl-leucyl-leucine aldehyde promotes the reaction [Oxygen deficiency results in increased expression of HIF1A protein]] (PMID 34900531)
- bruceine D inhibits the reaction [Oxygen deficiency results in increased expression of HIF1A protein] (PMID 34900531)
- Cycloheximide inhibits the reaction [bruceine D inhibits the reaction [Oxygen deficiency results in increased expression of HIF1A protein]] (PMID 34900531)
- bruceine D affects the reaction [Oxygen deficiency affects the expression of HK2 protein] (PMID 34900531)
- bruceine D affects the reaction [Oxygen deficiency affects the expression of LDHA protein] (PMID 34900531)
- bruceine D affects the reaction [Oxygen deficiency affects the expression of PKM protein] (PMID 34900531)
- bruceine D affects the reaction [Oxygen deficiency affects the expression of SLC16A3 protein] (PMID 34900531)
- bruceine D affects the reaction [Oxygen deficiency affects the expression of SLC2A1 protein] (PMID 34900531)
- bruceine D affects the reaction [Oxygen deficiency affects the expression of SLC2A3 protein] (PMID 34900531)

Effects on cell and tissue processes:
- bruceine D results in increased apoptotic process, in Hepatocytes, Cell Line, Tumor (PMID 34900531)
- bruceine D affects the reaction [[Oxygen deficiency affects ATP metabolic process] which affects the abundance of Adenosine Triphosphate], in Hepatocytes, Cell Line, Tumor (PMID 34900531)
- bruceine D affects the reaction [[Oxygen deficiency affects ATP metabolic process] which affects the abundance of Adenosine Triphosphate], in Hep G2 Cells (PMID 34900531)
- bruceine D results in decreased cell growth, in Hepatocytes, Cell Line, Tumor (PMID 34900531)
- bruceine D results in decreased cell population proliferation, in Hepatocytes, Cell Line, Tumor (PMID 34900531)
- [Oxygen deficiency co-treated with bruceine D] results in decreased cellular metabolic process, in Hepatocytes, Cell Line, Tumor (PMID 34900531)
- [Oxygen deficiency co-treated with bruceine D] results in decreased cellular metabolic process, in Hep G2 Cells (PMID 34900531)
- bruceine D affects the reaction [Oxygen deficiency affects cellular respiration], in Hepatocytes, Cell Line, Tumor, Mitochondria (PMID 34900531)
- bruceine D affects the reaction [Oxygen deficiency affects cellular respiration], in Hep G2 Cells (PMID 34900531)
- bruceine D affects the reaction [[Oxygen deficiency affects glucose import] which affects the import of Glucose], in Hep G2 Cells (PMID 34900531)
- bruceine D affects the reaction [[Oxygen deficiency affects glucose import] which affects the import of Glucose], in Hepatocytes, Cell Line, Tumor (PMID 34900531)
- CTNNBIP1 protein affects the reaction [bruceine D affects the reaction [[Oxygen deficiency affects glucose import] which affects the import of Glucose]], in Hep G2 Cells (PMID 34900531)
- CTNNBIP1 protein affects the reaction [bruceine D affects the reaction [[Oxygen deficiency affects glucose import] which affects the import of Glucose]], in Hepatocytes, Cell Line, Tumor (PMID 34900531)
- bruceine D affects the reaction [Oxygen deficiency affects glycolytic process], in Hepatocytes, Cell Line, Tumor (PMID 34900531)
- bruceine D affects the reaction [Oxygen deficiency affects glycolytic process], in Hep G2 Cells (PMID 34900531)
- bruceine D affects the reaction [[Oxygen deficiency affects lactate metabolic process] which affects the abundance of Lactic Acid], in Hep G2 Cells, Intracellular Space (PMID 34900531)
- bruceine D affects the reaction [[Oxygen deficiency affects lactate metabolic process] which affects the abundance of Lactic Acid], in Hepatocytes, Cell Line, Tumor, Intracellular Space (PMID 34900531)
- bruceine D affects the reaction [[Oxygen deficiency affects lactate metabolic process] which affects the transport of Lactic Acid], in Hep G2 Cells, Extracellular Fluid (PMID 34900531)
- bruceine D affects the reaction [[Oxygen deficiency affects lactate metabolic process] which affects the transport of Lactic Acid], in Hepatocytes, Cell Line, Tumor, Extracellular Fluid (PMID 34900531)
- CTNNBIP1 protein affects the reaction [bruceine D affects the reaction [[Oxygen deficiency affects lactate metabolic process] which affects the abundance of Lactic Acid]], in Hepatocytes, Cell Line, Tumor, Intracellular Space (PMID 34900531)
- CTNNBIP1 protein affects the reaction [bruceine D affects the reaction [[Oxygen deficiency affects lactate metabolic process] which affects the abundance of Lactic Acid]], in Hep G2 Cells, Intracellular Space (PMID 34900531)
- CTNNBIP1 protein affects the reaction [bruceine D affects the reaction [[Oxygen deficiency affects lactate metabolic process] which affects the transport of Lactic Acid]], in Hepatocytes, Cell Line, Tumor, Extracellular Fluid (PMID 34900531)
- CTNNBIP1 protein affects the reaction [bruceine D affects the reaction [[Oxygen deficiency affects lactate metabolic process] which affects the transport of Lactic Acid]], in Hep G2 Cells, Extracellular Fluid (PMID 34900531)
- bruceine D results in increased necrotic cell death, in Hepatocytes, Cell Line, Tumor (PMID 34900531)
- bruceine D affects the reaction [[Oxygen deficiency affects reactive oxygen species metabolic process] which affects the abundance of Reactive Oxygen Species], in Hepatocytes, Cell Line, Tumor (PMID 34900531)
- bruceine D affects the reaction [[Oxygen deficiency affects reactive oxygen species metabolic process] which affects the abundance of Reactive Oxygen Species], in Hep G2 Cells (PMID 34900531)
- bruceine D affects the reaction [Oxygen deficiency affects regulation of mitochondrial membrane potential], in Hepatocytes, Cell Line, Tumor, Mitochondria (PMID 34900531)
- bruceine D affects the reaction [Oxygen deficiency affects regulation of mitochondrial membrane potential], in Hep G2 Cells, Mitochondria (PMID 34900531)
